# Aplysiatoxin
KEGG compound C16769

Properties:
Formula: C32H47BrO10
Exact mass: 670.2353
Mol weight: 671.6136

Classification:
Natural toxins > Cyanotoxins > Alkaloids > Aplysiatoxins

Cross-references:
CAS: 52659-57-1
PubChem: 96023293
ChEBI: 80716
NIKKAJI: J9.970H
